Kinetic measurements of one enzymatic reaction
Mus musculus: ADP-specific glucokinase (EC 2.7.1.147).
  - forward direction; rate law Michaelis-Menten; recombinant; pH 7, 37 °C; Km(GDP) 0.02 M

Reaction: GDP + D-Glucose <-> GMP + D-Glucose 6-phosphate (SABIO-RK)
MetaNetX Reaction: MNXR131924